Organism: Bacillus anthracis

Member: Anhydro-N-acetylmuramic acid kinase, gene anmK (BA_2465), UniProt Q81QG0, EC 2.7.1.170
  1,6-anhydro-N-acetyl-beta-muramate + ATP + H2O = N-acetyl-D-muramate 6-phosphate + ADP + H(+) [RHEA:24952]
  Function: Catalyzes the specific phosphorylation of 1,6-anhydro-N-acetylmuramic acid (anhMurNAc) with the simultaneous cleavage of the 1,6-anhydro ring, generating MurNAc-6-P. Is required for the utilization of anhMurNAc either imported from the medium or derived from its own cell wall murein, and thus plays a role in cell wall recycling.
  Evidence for the pathway: by sequence model

Pathway: 1,6-anhydro-N-acetylmuramate degradation (amino-sugar metabolism) in Bacillus anthracis.
